ModelSEED biochemistry: compounds

1-phenylpropylamine (cpd38958): formula C9H14N, charge 1; SMILES CCC([NH3+])c1ccccc1; InChIKey AQFLVLHRZFLDDV-UHFFFAOYSA-O; synonyms 1-phenylpropan-1-aminium; 1-phenylpropanaminium; 1-phenylpropylazanium; alpha-ethylbenzylaminium; ChEBI 150015; reaction: Pyruvate + 1-phenylpropylamine <=> L-Alanine + 1-phenylpropan-1-one (rxn55653)
(3R)-3,8,9,10-tetrahydroxy-6-methyl-1,2,3,4-tetrahydroanthracen-1-one (cpd38961): formula C15H14O5, charge 0; SMILES Cc1cc(O)c2c(O)c3c(c(O)c2c1)C[C@@H](O)CC3=O; InChIKey KKXGLTXTYPCGPF-SSDOTTSWSA-N; synonyms (3R)-3,8,9,10-tetrahydroxy-6-methyl-3,4-dihydro-2H-anthracen-1-one; (3R)-3,8,9,10-tetrahydroxy-6-methyl-3,4-dihydroanthracen-1(2H)-one; (3R)-3-hydroxy-3,4-dihydroanthracen-1(2H)-one; MetaCyc CPD-23461; ChEBI 150021; reaction: NADP + (3R)-3,8,9,10-tetrahydroxy-6-methyl-1,2,3,4-tetrahydroanthracen-1-one => NADPH + H+ + 3,8,9,10-tetrahydroxy-6-methyl-1,4-dihydroanthracen-1-one (rxn55650)
3-phenylpropylamine (cpd38966): formula C9H14N, charge 1; SMILES [NH3+]CCCc1ccccc1; InChIKey LYUQWQRTDLVQGA-UHFFFAOYSA-O; synonyms 1-aminium-3-phenylpropane; 3-phenylpropan-1-aminium; 3-phenylpropylazanium; benzene-1-propanaminium; gamma-phenylpropylaminium; ChEBI 150861; reaction: Pyruvate + 3-phenylpropylamine <=> L-Alanine + 3-phenylpropanal (rxn55652)
cholesteryl (7Z)-octadecenoate (cpd38971): formula C45H78O2, charge 0; SMILES CCCCCCCCCC/C=C\CCCCCC(=O)O[C@H]1CC[C@@]2(C)C(=CCC3C4CCC([C@H](C)CCCC(C)C)[C@@]4(C)CCC32)C1; InChIKey MREOOHOCPSHRGR-AFFZRSIFSA-N; synonyms 18:1(7Z) cholesteryl ester; Cholesterol ester 18:1(7Z); ChEBI 152049; reaction: Cholesterol + (7Z)-octadecenoyl-CoA <=> CoA + cholesteryl (7Z)-octadecenoate (rxn55659)
(7Z)-octadecenoyl-CoA (cpd38972): formula C39H64N7O17P3S, charge -4; SMILES CCCCCCCCCC/C=C\CCCCCC(=O)SCCNC(=O)CCNC(=O)[C@H](O)C(C)(C)COP(=O)([O-])OP(=O)([O-])OC[C@H]1O[C@@H](n2cnc3c(N)ncnc32)[C@H](O)[C@@H]1OP(=O)([O-])[O-]; InChIKey IVOWZZDWEHGSGB-JUGOISETSA-J; synonyms (7Z)-octadecenoyl-coenzyme A(4-); C18:1(7Z)-CoA(4-); ChEBI 152050; reaction: Cholesterol + (7Z)-octadecenoyl-CoA <=> CoA + cholesteryl (7Z)-octadecenoate (rxn55659)
nataloe emodin (cpd38973): formula C15H10O5, charge 0; SMILES Cc1cc(O)c2c(O)c3c(c(O)c2c1)C=CC(=O)C3=O; InChIKey NXASSUMBSXZFNV-UHFFFAOYSA-N; synonyms 1,8-dihydroxy-6-methyl-9,10-dioxo-9,10-dihydroanthracen-2-olate; ChEBI 152055; reaction: O2 + 2 nataloe emodin + reduced [NADPH--hemoprotein reductase] <=> 2 H2O + H+ + cladofulvin + oxidized [NADPH--hemoprotein reductase] (rxn55649)
cladofulvin (cpd38974): formula C30H17O10, charge -1; SMILES Cc1cc(O)c2c(c1-c1c(C)cc3c(O)c4c(c(O)c3c1O)C(=O)C(=O)C=C4)C(=O)c1ccc([O-])c(O)c1C2=O; InChIKey HQKAOXHWBZWOEZ-UHFFFAOYSA-M; synonyms 1',4,5,8'-tetrahydroxy-2,3'-dimethyl-9,9',10,10'-tetraoxo-9,9',10,10'-tetrahydro[1,2'-bianthracene]-6,7'-bis(olate); ChEBI 152057; reaction: O2 + 2 nataloe emodin + reduced [NADPH--hemoprotein reductase] <=> 2 H2O + H+ + cladofulvin + oxidized [NADPH--hemoprotein reductase] (rxn55649)
(15S)-15-hydroperoxy-prostaglandin E2 (cpd38976): formula C20H31O6, charge -1; SMILES CCCCC[C@@H](/C=C/[C@H]1[C@H](O)CC(=O)[C@@H]1C/C=C\CCCC(=O)[O-])OO; InChIKey RGQICUMNQVAHES-ARSRFYASSA-M; ChEBI 152564; reaction: PGG2 => (15S)-15-hydroperoxy-prostaglandin E2 (rxn55668)
beta-D-GalNAc-(1->4)-alpha-L-IdoA-(1->3)-beta-D-GalNAc-4-sulfate-(1->4)-alpha-L-IdoA-(1->3)-D-GalNAc-4-sulfate (cpd38977): formula C36H53N3O34S2, charge -4; SMILES CC(=O)N[C@H]1[C@H](O[C@H]2[C@H](O)[C@@H](O)[C@H](O[C@@H]3[C@@H](NC(C)=O)[C@H](O[C@H]4[C@H](O)[C@@H](O)[C@H](O[C@H]5[C@@H](OS(=O)(=O)[O-])[C@@H](CO)OC(O)[C@@H]5NC(C)=O)O[C@H]4C(=O)[O-])O[C@H](CO)[C@@H]3OS(=O)(=O)[O-])O[C@H]2C(=O)[O-])O[C@H](CO)[C@H](O)[C@@H]1O; InChIKey JPDWLRJMWHYFTN-LYWAPBACSA-J; synonyms oligosaccharide DS-5; ChEBI 152565; reaction: H2O + beta-D-GalNAc-(1->4)-alpha-L-IdoA-(1->3)-beta-D-GalNAc-4-sulfate-(1->4)-alpha-L-IdoA-(1->3)-D-GalNAc-4-sulfate => N-acetyl-D-galactosamine + alpha-L-IdoA-(1->3)-beta-D-GalNAc-4-sulfate-(1->4)-alpha-L-IdoA-(1->3)-D-GalNAc-4-sulfate (rxn55670)
alpha-L-IdoA-(1->3)-beta-D-GalNAc-4-sulfate-(1->4)-alpha-L-IdoA-(1->3)-D-GalNAc-4-sulfate (cpd38978): formula C28H40N2O29S2, charge -4; SMILES CC(=O)N[C@H]1[C@H](O[C@H]2[C@H](O)[C@@H](O)[C@H](O[C@H]3[C@@H](OS(=O)(=O)[O-])[C@@H](CO)OC(O)[C@@H]3NC(C)=O)O[C@H]2C(=O)[O-])O[C@H](CO)[C@H](OS(=O)(=O)[O-])[C@@H]1O[C@@H]1O[C@@H](C(=O)[O-])[C@@H](O)[C@H](O)[C@H]1O; InChIKey IEQBVJNSCPUISF-LVHQNXSRSA-J; synonyms oligosaccharide DS-4; ChEBI 152566; reaction: H2O + beta-D-GalNAc-(1->4)-alpha-L-IdoA-(1->3)-beta-D-GalNAc-4-sulfate-(1->4)-alpha-L-IdoA-(1->3)-D-GalNAc-4-sulfate => N-acetyl-D-galactosamine + alpha-L-IdoA-(1->3)-beta-D-GalNAc-4-sulfate-(1->4)-alpha-L-IdoA-(1->3)-D-GalNAc-4-sulfate (rxn55670)
N-acetyl-beta-D-6-sulfogalactosaminyl-(1->4)-alpha-L-iduronyl-(1->3)-N-acetyl-D-6-sulfogalactosamine (cpd38979): formula C22H33N2O23S2, charge -3; SMILES CC(=O)N[C@H]1[C@H](O[C@H]2[C@H](O)[C@@H](O)[C@H](O[C@H]3[C@@H](O)[C@@H](COS(=O)(=O)[O-])OC(O)[C@@H]3NC(C)=O)O[C@H]2C(=O)[O-])O[C@H](COS(=O)(=O)[O-])[C@H](O)[C@@H]1O; InChIKey JYUWZQTYAWSZTE-CBMSEYHFSA-K; synonyms oligosaccharide C6S-3; ChEBI 152567; reaction: H2O + N-acetyl-beta-D-6-sulfogalactosaminyl-(1->4)-alpha-L-iduronyl-(1->3)-N-acetyl-D-6-sulfogalactosamine <=> N-Acetyl-D-galactosamine 6-sulfate + alpha-L-iduronyl-(1->3)-N-acetyl-D-6-sulfogalactosamine (rxn55673)
alpha-L-iduronyl-(1->3)-N-acetyl-D-6-sulfogalactosamine (cpd38980): formula C14H21NO15S, charge -2; SMILES CC(=O)N[C@H]1C(O)O[C@H](COS(=O)(=O)[O-])[C@H](O)[C@@H]1O[C@@H]1O[C@@H](C(=O)[O-])[C@@H](O)[C@H](O)[C@H]1O; InChIKey HMCUNCSRFXXUOR-DAXMSAKASA-L; ChEBI 152568; reaction: H2O + N-acetyl-beta-D-6-sulfogalactosaminyl-(1->4)-alpha-L-iduronyl-(1->3)-N-acetyl-D-6-sulfogalactosamine <=> N-Acetyl-D-galactosamine 6-sulfate + alpha-L-iduronyl-(1->3)-N-acetyl-D-6-sulfogalactosamine (rxn55673)
sn-3-O-phytanylglycerol 1-phosphate (cpd38981): formula C23H47O6P, charge -2; SMILES CC(C)CCC[C@@H](C)CCC[C@@H](C)CCC[C@@H](C)CCOC[C@H](O)COP(=O)([O-])[O-]; InChIKey WCBOMWXMXNCTOM-ODAXIHTASA-L; synonyms 3-O-phytanylglyceryl phosphate; ChEBI 152569; reaction: 4 Sulfur-Acceptors + sn-3-O-phytanylglycerol 1-phosphate <=> 8 H+ + sn-3-O-(Geranylgeranyl)glycerol 1-phosphate + 4 Donor-H2 (rxn55674)
2-[(E)-caffeoyl]-D-threo-isocitrate(3-) (cpd38983): formula C15H11O10, charge -3; SMILES O=C([O-])C[C@H](C(=O)[O-])[C@@H](OC(=O)/C=C/c1ccc(O)c(O)c1)C(=O)[O-]; InChIKey KYSQDMNDMYECNZ-GGKWECFFSA-K; ChEBI 153067; reaction: Caffeoyl-CoA + D-threo-Isocitric acid <=> CoA + 2-[(E)-caffeoyl]-D-threo-isocitrate(3-) (rxn49369)
(1R,2S,4R)-borneol (cpd38985): formula C10H18O, charge 0; SMILES CC1(C)[C@@H]2CC[C@@]1(C)[C@@H](O)C2; InChIKey DTGKSKDOIYIVQL-WEDXCCLWSA-N; synonyms (1R,2S,4R)-1,7,7-trimethylbicyclo[2.2.1]heptan-2-ol; (1R-endo)-1,7,7-trimethylbicyclo[2.2.1]heptan-2-ol; D-borneol; ChEBI 15393; reaction: NAD + (1R,2S,4R)-borneol <=> NADH + H+ + D-Camphor (rxn49132)
(1S,2R,4S)-borneol (cpd38986): formula C10H18O, charge 0; SMILES CC1(C)[C@H]2CC[C@]1(C)[C@H](O)C2; InChIKey DTGKSKDOIYIVQL-QXFUBDJGSA-N; synonyms (1S,2R,4S)-1,7,7-trimethylbicyclo[2.2.1]heptan-2-ol; (1S-endo)-1,7,7-trimethylbicyclo[2.2.1]heptan-2-ol; l-borneol; ChEBI 15394; reaction: NAD + (1S,2R,4S)-borneol <=> NADH + H+ + (-)-Camphor (rxn49455)
O-(S-dec-9-enoylpantetheine-4-phosphoryl)serine residue (cpd38990): formula C24H42N3O9PR2S, charge 0; SMILES *[NH2+][C@@H](COP(=O)([O-])OCC(C)(C)[C@@H](O)C(=O)NCCC(=O)NCCSC(=O)CCCCCCCC=C)C(*)=O; ChEBI 155842
O-(S-dec-9-ynoylpantetheine-4-phosphoryl)serine residue (cpd38991): formula C24H40N3O9PR2S, charge 0; SMILES *[NH2+][C@@H](COP(=O)([O-])OCC(C)(C)[C@@H](O)C(=O)NCCC(=O)NCCSC(=O)CCCCCCCC#C)C(*)=O; ChEBI 155843
4-[(2E,7S,8E,10E,13R,14R,16E,18E)-14-ethyl-7,13-dihydroxy-2,16,18-trimethylicosa-2,8,10,16,18-pentaenoyl]-2-methylidene-5-oxo-2,5-dihydro-1H-pyrrol-3-olate (cpd38997): formula C30H42NO5, charge -1; SMILES C=C1NC(=O)C(C(=O)/C(C)=C/CCC[C@H](O)/C=C/C=C/C[C@@H](O)[C@H](CC)C/C(C)=C/C(C)=C/C)=C1[O-]; InChIKey FCGZEXQWFXATHB-NGHADPOJSA-M; ChEBI 155854; reaction: 4-[(2E,7S,8E,10E,13R,14R,16E,18E)-14-ethyl-7,13-dihydroxy-2,16,18-trimethylicosa-2,8,10,16,18-pentaenoyl]-2-methylidene-5-oxo-2,5-dihydro-1H-pyrrol-3-olate => 4-[(1R,2R,4aS,5S,8aR)-2-[(2R,3R,5E,7E)-3-ethyl-2-hydroxy-5,7-dimethylnona-5,7-dien-1-yl]-5-hydroxy-1-methyl-1,2,4a,5,6,7,8,8a-octahydronaphthalene-1-carbonyl]-2-methylidene-5-oxo-2,5-dihydro-1H-pyrrol-3-olate (rxn55694)
(1S,3R,6R,8R,9R,11R,14S,15S,19R,20R)-8-ethyl-9,15-dihydroxy-3,4,6,20-tetramethyl-21,23-dioxo-24-azapentacyclo[20.2.1.0(1,6).0(11,20).0(14,19)]pentacosa-4,12,22(25)-trien-25-olate (cpd38999): formula C30H42NO5, charge -1; SMILES CC[C@@H]1C[C@]2(C)C=C(C)[C@H](C)C[C@]23NC(=O)C(=C3[O-])C(=O)[C@@]2(C)[C@@H]3CCC[C@H](O)[C@H]3C=C[C@H]2C[C@H]1O; InChIKey FVMMLTQICWHKRS-XEYQCMGESA-M; ChEBI 155856; reaction: 4-[(1R,2R,4aS,5S,8aR)-2-[(2R,3R,5E,7E)-3-ethyl-2-hydroxy-5,7-dimethylnona-5,7-dien-1-yl]-5-hydroxy-1-methyl-1,2,4a,5,6,7,8,8a-octahydronaphthalene-1-carbonyl]-2-methylidene-5-oxo-2,5-dihydro-1H-pyrrol-3-olate <=> (1S,3R,6R,8R,9R,11R,14S,15S,19R,20R)-8-ethyl-9,15-dihydroxy-3,4,6,20-tetramethyl-21,23-dioxo-24-azapentacyclo[20.2.1.0(1,6).0(11,20).0(14,19)]pentacosa-4,12,22(25)-trien-25-olate (rxn55695)
dehydrocitreoisocoumarin (cpd39000): formula C14H12O6, charge 0; SMILES CC(=O)CC(=O)Cc1cc2cc(O)cc(O)c2c(=O)o1; InChIKey XEKXZRSDQWXNPC-UHFFFAOYSA-N; synonyms 1-(6,8-dihydroxy-1-oxo-1H-2-benzopyran-3-yl)pentane-2,4-dione; 1-(6,8-dihydroxy-1-oxo-1H-isochromen-3-yl)pentane-2,4-dione; ChEBI 155857; reaction: 3,5,7,9,11,13-hexaoxotetradecanoyl-[ACP] <=> H2O + ACP + dehydrocitreoisocoumarin (rxn55698)
6,8-dihydroxy-3-(2-oxopropyl)-isocoumarin (cpd39001): formula C12H10O5, charge 0; SMILES CC(=O)Cc1cc2cc(O)cc(O)c2c(=O)o1; InChIKey ASXQQFFJWJUYLO-UHFFFAOYSA-N; synonyms 3-(2-oxopropyl)-6,8-dihydroxyisocoumarin; 6,8-dihydroxy-3-(2-oxopropyl)-1H-2-benzopyran-1-one; 6,8-dihydroxy-3-(2-oxopropyl)-1H-isochromen-1-one; 6,8-dihydroxy-3-(2-oxopropyl)isochromen-1-one; ChEBI 155858; reaction: 3,5,7,9,11-pentaoxododecanoyl-[ACP] <=> H2O + ACP + 6,8-dihydroxy-3-(2-oxopropyl)-isocoumarin (rxn55699)
O-[S-(3,5,7,9,11-pentaoxododecanoyl)pantetheine-4'-phosphoryl]serine residue (cpd39002): formula C26H38N3O14PR2S, charge 0; SMILES *[NH2+][C@@H](COP(=O)([O-])OCC(C)(C)[C@@H](O)C(=O)NCCC(=O)NCCSC(=O)CC(=O)CC(=O)CC(=O)CC(=O)CC(C)=O)C(*)=O; ChEBI 155859
2,4-dihydroxy-3-methyl-6-(2-oxopropyl)benzaldehyde (cpd39003): formula C11H12O4, charge 0; SMILES CC(=O)Cc1cc(O)c(C)c(O)c1C=O; InChIKey NYFZWIIIOFTTKN-UHFFFAOYSA-N; synonyms 3-(2-formyl-3,5-dihydroxy-4-methylphenyl)-2-propanone; DHMBA; ChEBI 155860; reaction: S-Adenosyl-L-methionine + Acetyl-CoA + 5 H+ + 4 Malonyl-CoA + Donor-H2 <=> H2O + 5 CoA + 4 CO2 + S-Adenosyl-homocysteine + Sulfur-Acceptors + 2,4-dihydroxy-3-methyl-6-(2-oxopropyl)benzaldehyde (rxn55702)
6-[(3E,5E,7S)-5,7-dimethyl-2-oxonona-3,5-dienyl]-2,4-dihydroxy-3-methylbenzaldehyde (cpd39004): formula C19H24O4, charge 0; SMILES CC[C@H](C)/C=C(C)/C=C/C(=O)Cc1cc(O)c(C)c(O)c1C=O; InChIKey SRUILBLGVMJFPG-YDROHTJRSA-N; ChEBI 155861; reaction: S-Adenosyl-L-methionine + 3 H+ + 4 Malonyl-CoA + Donor-H2 + (3E,5E,7S)-5,7-dimethyl-2-oxonona-3,5-dienyl-[ACP] <=> H2O + 4 CoA + 4 CO2 + S-Adenosyl-homocysteine + ACP + Sulfur-Acceptors + 6-[(3E,5E,7S)-5,7-dimethyl-2-oxonona-3,5-dienyl]-2,4-dihydroxy-3-methylbenzaldehyde (rxn55703)
2,4-dihydroxy-6-[(3E,5E,7E)-2-oxonona-3,5,7-trienyl]benzaldehyde (cpd39005): formula C16H16O4, charge 0; SMILES C/C=C/C=C/C=C/C(=O)Cc1cc(O)cc(O)c1C=O; InChIKey LITHMLBEDFFPOX-ICDJNDDTSA-N; ChEBI 155862; reaction: 3 H+ + 4 Malonyl-CoA + Donor-H2 + (2E,4E,6E)-octa-2,4,6-trienyl-[ACP] <=> H2O + 4 CoA + 4 CO2 + ACP + Sulfur-Acceptors + 2,4-dihydroxy-6-[(3E,5E,7E)-2-oxonona-3,5,7-trienyl]benzaldehyde (rxn55706)